Possible Homo sapiens genes, matched automatically to the figure's text: RAD51, BLM, BRCA2, RAD52, FBH1, SRS2, IL1A, RMI1

Caption: Double strand breaks induced by DNA damage are first resected to produce 3’ DNA tails, which become coated by the ssDNA binding protein RPA. Recombination mediator proteins, such as Rad52 in yeast and BRCA2 in humans, promote the exchange of RPA by a helical filament of Rad51. DNA synthesis occurs after strand invasion catalyzed by the Rad51-ssDNA nucleoprotein filament. The resulting DNA joint can be processed through either the SDSA pathway or the DSBR pathway. In the former, the invading strand is ejected by Mph1/FANCM/Fml1 and then becomes annealed with the other ssDNA end. The SDSA pathway generates exclusively noncrossover recombinants. In the DSBR pathway, the second DSB end is captured to yield a double Holliday junction (dHJ), which is either resolved by a HJ resolvase to generate crossover or noncrossover products, or it can be dissolved by the concerted action of the Sgs1-Top3-Rmi1 complex in yeast and BLM-Topo IIIa-RMI1/2 complex in humans to generate noncrossover products exclusively.
Paper: Roles of DNA Helicases in the Mediation and Regulation of Homologous Recombination. James M. Daley, et al. Adv Exp Med Biol. ;767:185-202. PMC3648520, F1
Pathway figure: Roles of DNA Helicases in the Mediation and Regulation of Homologous Recombination
